Compound: Triethanolamine
KEGG compound C06771
Also called: Trolamine

[Properties]
  Formula: C6H15NO3
  Exact mass: 149.1052
  Mol weight: 149.19

[Reactions]
  Triethanolamine <=> Diethanolamine + Acetaldehyde (R05382, EC 4.3.3.-)

[Pathways]
  Glycerophospholipid metabolism (map00564)

[Comment]
  Same as: D00215

[Cross-references]
  CAS: 102-71-6
  PubChem: 8991
  ChEBI: 28621
  PDB-CCD: 211[PDBj]
  J-GLOBAL: J805B
